GDP-4-keto-6-L-deoxygalactose (cpd10527) in ModelSEED biochemistry

formula C16H21N5O15P2, charge -2, mass 585.0; SMILES C[C@@H]1O[C@H](OP(=O)([O-])OP(=O)([O-])OC[C@H]2O[C@@H](n3cnc4c(=O)[nH]c(=N)[nH]c43)[C@H](O)[C@@H]2O)[C@@H](O)[C@H](O)C1=O; InChIKey PNHLMHWWFOPQLK-ZQXLIXSRSA-L

Synonyms: GDP-4-dehydro-6-L-deoxygalactose; GDP-4-dehydro-6-deoxy-beta-L-galactose

KEGG C14830; MetaCyc GDP-4-DEHYDRO-6-L-DEOXYGALACTOSE; BiGG gdpofuc

Formed in:
- GDP-4-dehydro-D-rhamnose <=> GDP-4-keto-6-L-deoxygalactose (rxn04865, EC 1.1.1.271, 5.-.-.-)
- NADP + GDP-beta-L-fucose <=> NADPH + H+ + GDP-4-keto-6-L-deoxygalactose (rxn42866)
Consumed in:
- NADPH + H+ + GDP-4-keto-6-L-deoxygalactose <=> NADP + GDP-L-fucose (rxn04866, EC 1.1.1.271)
- NADPH + H+ + GDP-4-keto-6-L-deoxygalactose <=> NADP + GUANOSINE_DIPHOSPHATE_FUCOSE (rxn19696, EC 1.-.-.-)